Compound: CoA (part 3 of 3)
KEGG compound C00010

Reactions:
- p-Coumaroyl-CoA + Putrescine <=> CoA + p-Coumaroylputrescine (R09256, EC 2.3.1.-)
- Feruloyl-CoA + Putrescine <=> CoA + Feruloylputrescine (R09257, EC 2.3.1.-)
- 8 Malonyl-CoA + Acyl-carrier protein <=> 3,5,7,9,11,13,15-Heptaoxo-hexadecanoyl-[acp] + 8 CO2 + 8 CoA (R09258, EC 2.3.1.-)
- 4-Hydroxybutanoic acid + ATP + CoA <=> 4-Hydroxybutyryl-CoA + AMP + Diphosphate (R09279, EC 6.2.1.40)
- Succinyl-CoA + NADPH + H+ <=> Succinate semialdehyde + NADP+ + CoA (R09280, EC 1.2.1.76)
- 3-Hydroxypropionyl-CoA + Diphosphate + AMP <=> 3-Hydroxypropanoate + CoA + ATP (R09286, EC 6.2.1.36)
- Methyl-Co(III) corrinoid protein + CoA + CO2 + Reduced ferredoxin <=> Acetyl-CoA + Co(I) corrinoid protein + H2O + Oxidized ferredoxin (R09317, EC 1.2.7.4, 2.3.1.169)
- Malonyl-CoA + Acyl-CoA <=> 3-Oxoacyl-CoA + CoA + CO2 (R09419, EC 2.3.1.199)
- Long-chain acyl-CoA + H2O <=> Long-chain fatty acid + CoA (R09450, EC 3.1.2.2)
- Long-chain acyl-CoA + 2 NADPH + 2 H+ <=> Primary alcohol + 2 NADP+ + CoA (R09470, EC 1.2.1.84)
- Acetoin + CoA + NAD+ <=> Acetaldehyde + Acetyl-CoA + NADH + H+ (R09524, EC 2.3.1.190)
- Acetyl-CoA + Malonyl-CoA <=> Acetoacetyl-CoA + CoA + CO2 (R09527, EC 2.3.1.194)
- Benzoyl-CoA + Benzyl alcohol <=> Benzyl benzoate + CoA (R09528, EC 2.3.1.196)
- Sulfoacetaldehyde + CoA + NADP+ <=> Sulfoacetyl-CoA + NADPH + H+ (R09557, EC 1.2.1.81)
- ATP + 3-Hydroxybenzoate + CoA <=> AMP + Diphosphate + 3-Hydroxybenzoyl-CoA (R09589, EC 6.2.1.37)
- 3 Malonyl-CoA + Benzoyl-CoA <=> 4 CoA + 3,5-Dihydroxybiphenyl + 4 CO2 (R09621, EC 2.3.1.177)
- 1-O-[2-(L-Cysteinamido)-2-deoxy-alpha-D-glucopyranosyl]-1D-myo-inositol + Acetyl-CoA <=> Mycothiol + CoA (R09622, EC 2.3.1.189)
- Acetyl-CoA + 3-Hexenol <=> (3Z)-Hex-3-en-1-yl acetate + CoA (R09631, EC 2.3.1.195)
- Fluoroacetyl-CoA + H2O <=> Fluoroacetate + CoA (R09643, EC 3.1.2.29)
- 3-Oxo-5,6-dehydrosuberyl-CoA + CoA <=> 5-Carboxy-2-pentenoyl-CoA + Acetyl-CoA (R09839, EC 2.3.1.223)
- Phenylacetyl-CoA + H2O <=> Phenylacetic acid + CoA (R09840, EC 3.1.2.-)
- UDP-4-amino-4,6-dideoxy-N-acetyl-beta-L-altrosamine + Acetyl-CoA <=> UDP-2,4-bis(acetamido)-2,4,6-trideoxy-beta-L-altropyranose + CoA (R09842, EC 2.3.1.202)
- N-Demethyl-desepoxymaytansinol + 2-Methylpropanoyl-CoA <=> N-Demethyl-desepoxyansamitocin P-3 + CoA (R09854)
- Acetyl-CoA + dTDP-3-amino-3,6-dideoxy-alpha-D-galactopyranose <=> CoA + dTDP-3-acetamido-3,6-dideoxy-alpha-D-galactopyranose (R09873, EC 2.3.1.197)
- [(1R)-2,2,3-Trimethyl-5-oxocyclopent-3-enyl]acetate + ATP + CoA <=> AMP + Diphosphate + [(1R)-2,2,3-Trimethyl-5-oxocyclopent-3-enyl]acetyl-CoA (R10003, EC 6.2.1.38)
- UDP-2-acetamido-4-amino-2,4,6-trideoxy-alpha-D-glucose + Acetyl-CoA <=> UDP-N,N'-diacetylbacillosamine + CoA (R10099, EC 2.3.1.203)
- Acetyl-CoA + UDP-2-acetamido-3-amino-2,3-dideoxy-alpha-D-glucuronate <=> CoA + UDP-2,3-diacetamido-2,3-dideoxy-alpha-D-glucuronate (R10100, EC 2.3.1.201)
- Long-chain acyl-CoA + 2 NADPH + 2 H+ <=> Long-chain alcohol + 2 NADP+ + CoA (R10104, EC 1.2.1.84)
- Acetyl-CoA + dTDP-4-amino-4,6-dideoxy-D-galactose <=> CoA + dTDP-4-acetamido-4,6-dideoxy-alpha-D-galactose (R10142, EC 2.3.1.210)
- 3 Malonyl-CoA + Hexanoyl-CoA <=> 3 CoA + 3,5,7-Trioxododecanoyl-CoA + 3 CO2 (R10171, EC 2.3.1.206)
- Octanoyl-CoA + Malonyl-[acyl-carrier protein] <=> 3-Oxodecanoyl-[acp] + CoA + CO2 (R10172, EC 2.3.1.207)
- Malonyl-CoA + 2-Hydroxybenzoyl-CoA <=> 2 CoA + 4-Hydroxycoumarin + CO2 (R10173, EC 2.3.1.208)
- Acetyl-CoA + dTDP-4-amino-4,6-dideoxy-D-glucose <=> CoA + dTDP-4-acetamido-4,6-dideoxy-D-glucose (R10174, EC 2.3.1.209)
- Acetyl-CoA + Fumigaclavine B <=> CoA + Fumigaclavine A (R10200, EC 2.3.1.205)
- 2-Oxoglutaryl-CoA + H2O <=> 2-Oxoglutarate + CoA (R10210)
- Acetyl-CoA + Tetrahydrosarcinapterin <=> CoA + 5-Methyl-H4SPT + CO (R10219)
- 2 p-Coumaroyl-CoA + Malonyl-CoA + H2O <=> 3 CoA + Bisdemethoxycurcumin + 2 CO2 (R10233, EC 2.3.1.211)
- p-Coumaroyl-CoA + Malonyl-CoA + H2O <=> 2 CoA + 4-Hydroxycinnamoylmethane + 2 CO2 (R10234, EC 2.3.1.212)
- p-Coumaroyl-CoA + Anthocyanidin 3-O-beta-D-glucoside <=> CoA + Anthocyanidin 3-O-[6-O-(4-hydroxycinnamoyl)-beta-D-glucoside] (R10237, EC 2.3.1.215)
- 5 Malonyl-CoA <=> 5 CoA + 5,7-Dihydroxy-2-methyl-4H-chromen-4-one + 5 CO2 + H2O (R10238, EC 2.3.1.216)
- 7 Malonyl-CoA + Hexanoyl-[acp] <=> 7 CoA + Norsolorinic acid anthrone + Acyl-carrier protein + 7 CO2 + 2 H2O (R10239, EC 2.3.1.221)
- Tetrahydrofolate + Acetyl-CoA <=> 5-Methyltetrahydrofolate + CoA + CO (R10243, EC 2.1.1.258, 2.3.1.169)
- Coniferyl alcohol + Acetyl-CoA <=> Coniferyl acetate + CoA (R10253, EC 2.3.1.-)
- 4-Coumaryl alcohol + Acetyl-CoA <=> Coumaryl acetate + CoA (R10254, EC 2.3.1.-)
- 3,5,7-Trioxododecanoyl-CoA <=> CoA + 2,4-Dihydroxy-6-pentylbenzoate (R10278, EC 4.4.1.26)
- Acetyl-CoA + Benzyl alcohol <=> CoA + Benzyl acetate (R10473, EC 2.3.1.224)
- Acetyl-CoA + Cinnamyl alcohol <=> CoA + Cinnamyl acetate (R10474, EC 2.3.1.224)
- Palmitoyl-CoA + [Protein]-L-cysteine <=> S-Palmitoylprotein + CoA (R10484, EC 2.3.1.225)
- Malonyl-CoA + (S)-1-Pyrroline-5-carboxylate + H2O <=> CoA + (2S,5S)-trans-Carboxymethylproline + CO2 (R10485, EC 2.3.1.226)
- Phenylpyruvate + Acetyl-CoA + H2O <=> 2-Benzylmalic acid + CoA (R10500, EC 2.3.3.-)
- Acetyl-CoA + GDP-4-amino-4,6-dideoxy-alpha-D-mannose <=> CoA + GDP-4-acetamido-4,6-dideoxy-alpha-D-mannose (R10514, EC 2.3.1.227)
- 2-Oxo acid + CoA + 2 Oxidized ferredoxin <=> Acyl-CoA + CO2 + 2 Reduced ferredoxin + 2 H+ (R10516, EC 1.2.7.11)
- 3-Methylbutanoyl-CoA + S-Adenosyl-L-methionine <=> CoA + 5'-Methylthioadenosine + N-Isovaleryl-L-homoserine lactone (R10526, EC 2.3.1.228)
- p-Coumaroyl-CoA + S-Adenosyl-L-methionine <=> CoA + 5'-Methylthioadenosine + N-(4-Coumaroyl)-L-homoserine lactone (R10529, EC 2.3.1.229)
- 3-Oxodecanoate + Anthraniloyl-CoA <=> CoA + 2-Heptyl-4(1H)-quinolone + CO2 + H2O (R10589, EC 2.3.1.230)
- Octanoyl-CoA + L-Cysteinyl-protein <=> S-Octanoyl-L-cysteinyl-protein + CoA (R10590, EC 2.3.1.230)
- L-Malyl-CoA + H2O <=> (S)-Malate + CoA (R10612, EC 3.1.2.30)
- Anthraniloyl-CoA + Methanol <=> CoA + O-Methyl anthranilate (R10681, EC 2.3.1.232)
- Hexadecanoyl-[acp] + CoA <=> Palmitoyl-CoA + Acyl-carrier protein (R10700, EC 2.3.1.86, 2.3.1.-)
- Acetyl-CoA + Malonyl-[acyl-carrier protein] <=> Acetoacetyl-[acp] + CoA + CO2 (R10707, EC 2.3.1.180)
- Acetyl-CoA + Thienamycin <=> CoA + N-Acetylthienamycin (R10745, EC 2.3.1.-)
- Acetyl-CoA + Deacetylepithienamycin F <=> CoA + Epithienamycin F (R10746, EC 2.3.1.-)
- CoA + H2O <=> Pantetheine 4'-phosphate + Adenosine 3',5'-bisphosphate (R10747, EC 3.6.1.77, 3.6.1.-)
- 4-Hydroxybutanoic acid + ATP + CoA <=> 4-Hydroxybutyryl-CoA + ADP + Orthophosphate (R10758, EC 6.2.1.56)
- ATP + 3-[(3aS,4S,7aS)-7a-Methyl-1,5-dioxo-octahydro-1H-inden-4-yl]propanoate + CoA <=> AMP + Diphosphate + 3-[(3aS,4S,7aS)-7a-Methyl-1,5-dioxo-octahydro-1H-inden-4-yl]propanoyl-CoA (R10769, EC 6.2.1.41)
- ATP + Delta4-Dafachronic acid + CoA <=> AMP + Diphosphate + (25S)-3-Oxocholest-4-en-26-oyl-CoA (R10770, EC 6.2.1.42)
- ATP + 2-Hydroxy-7-methoxy-5-methyl-1-naphthoate + CoA <=> AMP + Diphosphate + 2-Hydroxy-7-methoxy-5-methyl-1-naphthoyl-CoA (R10771, EC 6.2.1.43)
- ATP + 3-(Methylthio)propanoate + CoA <=> AMP + Diphosphate + 3-(Methylthio)propanoyl-CoA (R10820, EC 6.2.1.44)
- Very-long-chain acyl-CoA + Malonyl-CoA <=> Very-long-chain 3-oxoacyl-CoA + CO2 + CoA (R10825, EC 2.3.1.199)
- Pyruvate + CoA + Oxidized flavodoxin <=> Acetyl-CoA + CO2 + Reduced flavodoxin (R10866, EC 1.2.8.1, 1.2.7.-)
- Acetyl-CoA + Tabtoxinine-beta-lactam <=> CoA + N1-Acetyl-tabtoxinine-beta-lactam (R10893, EC 2.3.1.-)
- 3-(Methylthio)acryloyl-CoA + 2 H2O <=> Acetaldehyde + Methanethiol + CoA + CO2 (R10936, EC 4.2.1.155)
- 3-Oxopropionyl-CoA + H2O <=> 3-Oxopropanoate + CoA (R10947, EC 4.2.1.155)
- 10 Malonyl-CoA <=> Tetracenomycin F2 + 10 CoA + 10 CO2 + 2 H2O (R10960, EC 2.3.1.235)
- 5 Malonyl-CoA <=> 1,3,6,8-Naphthalenetetrol + 5 CoA + 5 CO2 + H2O (R10965, EC 2.3.1.233)
- 3 Malonyl-CoA <=> Phloroglucinol + 3 CoA + 3 CO2 (R10967, EC 2.3.1.253)
- Propanoyl-CoA + Enzyme N6-(dihydrolipoyl)lysine <=> CoA + Enzyme N6-(S-propyldihydrolipoyl)lysine (R10998, EC 2.3.1.168)
- Acetyl-CoA + 5 Malonyl-CoA + 3 NADPH + 3 H+ <=> 5-Methyl-1-naphthoate + 6 CoA + 5 CO2 + 4 H2O + 3 NADP+ (R11124, EC 2.3.1.236)
- Acetyl-CoA + 5 Malonyl-CoA + 2 NADPH + 2 H+ <=> 2-Hydroxy-5-methyl-1-naphthoate + 6 CoA + 5 CO2 + 3 H2O + 2 NADP+ (R11125, EC 2.3.1.237)
- Glycerone phosphate + Acetyl-CoA <=> 3-Hydroxy-5-phosphooxypentane-2,4-dione + CoA (R11182, EC 2.3.1.245)
- 2 Sinapoyl-CoA + Spermidine <=> 2 CoA + N1,N8-Bis(sinapoyl)spermidine (R11199, EC 2.3.1.248)
- 2 p-Coumaroyl-CoA + Spermidine <=> 2 CoA + N1,N8-Bis(4-coumaroyl)spermidine (R11200, EC 2.3.1.249)
- Palmitoleoyl-CoA + [Wnt]-L-serine <=> CoA + [Wnt]-O-(9Z)-hexadec-9-enoyl-L-serine (R11201, EC 2.3.1.250)
- ATP + 6-Methylsalicylate + CoA <=> AMP + Diphosphate + 6-Methylsalicylyl-CoA (R11370, EC 6.2.1.-)
- 3-Hydroxy-7,8-dimethoxy-6-isopropoxy-2-naphthoate + CoA <=> 3-Hydroxy-7,8-dimethoxy-6-isopropoxy-2-naphthoyl-CoA (R11390)
- Acetyl-CoA + 3 Malonyl-CoA + Acyl-carrier protein <=> Orsellinate-[acp] + 4 CoA + 3 CO2 + H2O (R11412, EC 2.3.1.-)
- 8 Malonyl-CoA + 7 NADPH + 7 H+ + Acyl-carrier protein <=> 3-Hydroxyhexadeca-4,6,8,10,12,14-hexaenoyl-[acp] + 8 CoA + 8 CO2 + 6 H2O + 7 NADP+ (R11435)
- 2 Malonyl-CoA + Acyl-carrier protein + 2 NADPH + 2 H+ + S-Adenosyl-L-methionine <=> (S)-2-Methylbutanoyl-[acp] + 2 CoA + 2 CO2 + 2 NADP+ + S-Adenosyl-L-homocysteine + H2O (R11445, EC 2.3.1.244)
- Eicosanoyl-CoA + 4 Methylmalonyl-CoA + 8 NADPH + 8 H+ + Acyl-carrier protein <=> C32-Mycocerosyl-[acp] + 5 CoA + 4 CO2 + 8 NADP+ + 4 H2O (R11450, EC 2.3.1.111)
- Stearoyl-CoA + 3 Methylmalonyl-CoA + 6 NADPH + 6 H+ + Acyl-carrier protein <=> C27-Mycolipanoyl-[acp] + 4 CoA + 3 CO2 + 6 NADP+ + 3 H2O (R11451, EC 2.3.1.252)
- Acetyl-CoA + 2-Aminoethylphosphonate <=> 2-Acetamidoethylphosphonate + CoA (R11479, EC 2.3.1.280)
- Malonamoyl-[acyl-carrier protein] + 8 Malonyl-CoA <=> 18-Carbamoyl-3,5,7,9,11,13,15,17-octaoxooctadecanoyl-[acp] + 8 CO2 + 8 CoA (R11516, EC 2.3.1.260)
- (2-Aminobenzoyl)acetyl-CoA + H2O <=> (2-Aminobenzoyl)acetate + CoA (R11542, EC 3.1.2.32)
- 6-Hydroxyferuloyl-CoA <=> Scopoletin + CoA (R11550)
- 2-Methylpropanoyl-CoA + 3 Malonyl-CoA <=> 4 CoA + 3 CO2 + Phlorisobutyrophenone (R11584, EC 2.3.1.156)
- Anthraniloyl-CoA + L-Cysteinyl-protein <=> S-Anthraniloyl-L-cysteinyl-protein + CoA (R11586, EC 2.3.1.262)
- Anthraniloyl-CoA + Malonyl-CoA <=> (2-Aminobenzoyl)acetyl-CoA + CoA + CO2 (R11588, EC 2.3.1.262)
- 4-Hydroxybenzoyl-[acp] + 8 Malonyl-CoA + 16 NADPH + 16 H+ <=> 17-(4-Hydroxyphenyl)heptadecanoyl-[acp] + 8 CO2 + 8 CoA + 16 NADP+ + 8 H2O (R11615, EC 2.3.1.261)
- 4-Hydroxybenzoyl-[acp] + 9 Malonyl-CoA + 18 NADPH + 18 H+ <=> 19-(4-Hydroxyphenyl)nonadecanoyl-[acp] + 9 CO2 + 9 CoA + 18 NADP+ + 9 H2O (R11616, EC 2.3.1.261)
- ATP + L-Carnitine + CoA <=> AMP + Diphosphate + L-Carnitinyl-CoA (R11632, EC 6.2.1.48)
- Dodecanoic acid + Malonyl-CoA + Glycine <=> 4-Keto-2-undecylpyrroline + 2 H2O + 2 CO2 + CoA (R11664)
- Pyrrolyl-2-carboxyl-S-[acyl-carrier protein] + Malonyl-CoA + L-Serine <=> 4-Hydroxy-2,2'-bipyrrole-5-methanol + CoA + Acyl-carrier protein + 2 CO2 + H2O (R11667)
- (13S,14R)-1,13-Dihydroxy-cis-N-methylcanadine + Acetyl-CoA <=> (13S,14R)-13-O-Acetyl-1-hydroxy-cis-N-methylcanadine + CoA (R11689, EC 2.3.1.285)
- Acetyl-CoA + (3S)-3,6-Diaminohexanoate <=> CoA + (3S)-6-Acetamido-3-aminohexanoate (R11701, EC 2.3.1.264)
- Acetyl-CoA + H2O + 3-Phosphonopyruvate <=> (R)-2-(Phosphonomethyl)malate + CoA (R11708, EC 2.3.3.19)
- ATP + L-Isoleucine + Acetoacetyl-CoA <=> AMP + Diphosphate + Tenuazonic acid + CoA (R11723, EC 6.3.2.50)
- Acyl-CoA + 2,6-Di-O-alpha-D-mannosyl-1-phosphatidyl-1D-myo-inositol <=> CoA + 2-O-(6-O-Acyl-alpha-D-mannosyl)-6-O-alpha-D-mannosyl-1-phosphatidyl-1D-myo-inositol (R11781, EC 2.3.1.265)
- Acyl-CoA + 2-O-(alpha-D-Mannosyl)-1-phosphatidyl-1D-myo-inositol <=> CoA + 2-O-(6-O-Acyl-alpha-D-mannosyl)-1-phosphatidyl-1D-myo-inositol (R11782, EC 2.3.1.265)
- Acetyl-CoA + Hydrazine <=> CoA + Acetylhydrazine (R11902, EC 2.3.1.5)
- ATP + L-Firefly luciferin + CoA <=> AMP + Diphosphate + L-Firefly luciferyl-CoA (R11926, EC 6.2.1.52)
- Acetyl-CoA + Ethanol <=> CoA + Ethyl acetate (R11957, EC 2.3.1.268)
- 2 Acyl-CoA + H2O <=> (R)-2-Alkyl-3-oxoalkanoate + 2 CoA (R11958, EC 2.3.3.20)
- Acyl-CoA + Phosphatidyl-myo-inositol monomannoside <=> CoA + Triacylated phosphatidyl-myo-inositol monomannoside (R12039, EC 2.3.1.265)
- Acyl-CoA + Phosphatidyl-myo-inositol dimannoside <=> CoA + Triacylated phosphatidyl-myo-inositol dimannoside (R12042, EC 2.3.1.265)
- Anthraniloyl-CoA + 2 Malonyl-CoA <=> 2-Methylquinolin-4-ol + 3 CO2 + 3 CoA (R12049, EC 2.3.1.-)
- Acetyl-CoA + L-Glutamate 5-semialdehyde <=> CoA + N-Acetyl-L-glutamate 5-semialdehyde (R12085, EC 2.3.1.271)
- Dihydro-4-coumaroyl-CoA + 3 Malonyl-CoA <=> Phloretin + 4 CoA + 3 CO2 (R12117, EC 2.3.1.74)
- Octanoyl-CoA + 2-O-[alpha-D-Glucopyranosyl-(1->6)-alpha-D-glucopyranosyl]-D-glycerate <=> CoA + 2-O-[6-O-Octanoyl-alpha-D-glucopyranosyl-(1->6)-alpha-D-glucopyranosyl]-D-glycerate (R12159, EC 2.3.1.273)
- Acetyl-CoA + alpha-D-Galactosamine 1-phosphate <=> CoA + N-Acetyl-alpha-D-galactosamine 1-phosphate (R12242, EC 2.3.1.276)
- Long-chain acyl-CoA + alpha,alpha-Trehalose <=> 2-(Long-chain-fatty acyl)-trehalose + CoA (R12287, EC 2.3.1.279)
- Mycolipenoyl-CoA + 2-(Long-chain-fatty acyl)-trehalose <=> 2-(Long-chain-fatty acyl)-3-mycolipenoyl-trehalose + CoA (R12288, EC 2.3.1.278)
- ATP + Malonate + CoA <=> AMP + Diphosphate + Malonyl-CoA (R12300, EC 6.2.1.76, 6.2.1.-)
- 2,4-Dihydroxycinnamoyl-CoA <=> Umbelliferone + CoA (R12310)
- Acetyl-CoA + n Malonyl-CoA + n NADPH + n NADH + 2n H+ <=> Long-chain acyl-CoA + n CoA + n CO2 + n NADP+ + n NAD+ + n H2O (R12328, EC 2.3.1.-)
- 6 Malonyl-CoA + 5 NADPH + NADH + 6 H+ <=> (2E,5S,6E,8E,10E)-5-Hydroxydodeca-2,6,8,10-tetraenal + 6 CoA + 5 NADP+ + NAD+ + 6 CO2 + 4 H2O (R12337, EC 2.3.1.281)
- 8 (S)-Methylmalonyl-CoA + Palmitoyl-[(hydroxy)phthioceranic acid synthase] + 16 NADPH + 16 H+ <=> 8 CoA + C40-Phthioceranyl-[(hydroxy)phthioceranic acid synthase] + 16 NADP+ + 8 CO2 + 8 H2O (R12380, EC 2.3.1.287)
- 7 (S)-Methylmalonyl-CoA + Palmitoyl-[(hydroxy)phthioceranic acid synthase] + 14 NADPH + 14 H+ <=> 7 CO2 + C37-Phthioceranyl-[(hydroxy)phthioceranic acid synthase] + 14 NADP+ + 7 CoA + 7 H2O (R12381, EC 2.3.1.287)
- Octanoyl-[acp] + CoA <=> Octanoyl-CoA + Acyl-carrier protein (R12430, EC 2.3.1.-)
- Octanoyl-CoA + Lipoyl-carrier protein E2 <=> [Lipoyl-carrier protein E2]-N6-octanoyl-L-lysine + CoA (R12431, EC 2.3.1.-)
- Stearoyl-CoA + 2-Sulfotrehalose <=> 2-O-Sulfo-2'-stearoyl-alpha,alpha-trehalose + CoA (R12465, EC 2.3.1.288)
- Palmitoyl-CoA + 2-Sulfotrehalose <=> 2-O-Sulfo-2'-palmitoyl-alpha,alpha-trehalose + CoA (R12466, EC 2.3.1.288)
- 4-Nitrobenzoyl-CoA + Malonyl-CoA + 4 (S)-Methylmalonyl-CoA + 4 NADPH + 4 H+ <=> Demethylluteothin + 5 CO2 + 6 CoA + 4 NADP+ + 3 H2O (R12467, EC 2.3.1.289)
- 4-Nitrobenzoyl-CoA + Malonyl-CoA + 6 (S)-Methylmalonyl-CoA + 6 NADPH + 6 H+ <=> Demethyldeoxyspectinabilin + 7 CO2 + 8 CoA + 6 NADP+ + 5 H2O (R12468, EC 2.3.1.290)
- ATP + Isophthalate + CoA <=> AMP + Diphosphate + Isophthalyl-CoA (R12485, EC 6.2.1.58)
- Long-chain acyl-CoA + Sterol <=> CoA + Long-chain 3-hydroxysterol ester (R12496, EC 2.3.1.26)
- Acetyl-CoA + dTDP-3-amino-3,6-dideoxy-D-glucose <=> CoA + dTDP-3-acetamido-3,6-dideoxy-alpha-D-glucose (R12549, EC 2.3.1.-)
- UDP-4-amino-4,6-dideoxy-N-acetyl-beta-L-idosamine + Acetyl-CoA <=> UDP-2,4-diacetamido-2,4,6-trideoxy-beta-L-idose + CoA (R12561, EC 2.3.1.-)
- GTP + Dephospho-CoA <=> GDP + CoA (R12608, EC 2.7.1.237, 2.7.1.-)
- (6E)-8-Methylnon-6-enoyl-CoA + Vanillylamine <=> Capsaicin + CoA (R12626, EC 2.3.2.35)
- (Salicyl)adenylate + CoA <=> AMP + 2-Hydroxybenzoyl-CoA (R12641, EC 6.2.1.65)
- ATP + Salicylate + CoA <=> AMP + Diphosphate + 2-Hydroxybenzoyl-CoA (R12642, EC 6.2.1.65)
- 3 Malonyl-CoA + 5 Methylmalonyl-CoA + 7 NADPH + 7 H+ <=> Protomycinolide IV + 8 CoA + 8 CO2 + 4 H2O + 7 NADP+ (R12660)
- Heptaprenylglycerol + 2 Acetyl-CoA <=> Diacetylheptaprenylglycerol + 2 CoA (R12701, EC 2.3.1.-)
- 3-Methylbutanoyl-CoA + Malonyl-[acyl-carrier protein] <=> 5-Methyl-3-oxohexanoyl-[acyl-carrier-protein] + CoA + CO2 (R12732, EC 2.3.1.300)
- 2-Methylpropanoyl-CoA + Malonyl-[acyl-carrier protein] <=> 4-Methyl-3-oxopentanoyl-[acyl-carrier-protein] + CoA + CO2 (R12733, EC 2.3.1.300)
- (S)-2-Methylbutanoyl-CoA + Malonyl-[acyl-carrier protein] <=> (4S)-4-Methyl-3-oxohexanoyl-[acyl-carrier-protein] + CoA + CO2 (R12734, EC 2.3.1.300)
- Lauroyl-CoA + Malonyl-[acyl-carrier protein] <=> 3-Oxotetradecanoyl-[acp] + CoA + CO2 (R12735, EC 2.3.1.301)
- p-Coumaroyl-CoA + 5-Hydroxyanthranilate <=> Avenanthramide A + CoA (R12736, EC 2.3.1.302)
- Caffeoyl-CoA + 5-Hydroxyanthranilate <=> Avenanthramide C + CoA (R12737, EC 2.3.1.302)
- Acetyl-CoA + G13154 <=> CoA + G13155 (R12738, EC 2.3.1.303)
- (3R)-3-Hydroxyacyl-CoA + Poly[(R)-3-hydroxyalkanoate]n(n) <=> CoA + Poly[(R)-3-hydroxyalkanoate]n(n+1) (R12791, EC 2.3.1.304)
- Cucurbitacin D + Acetyl-CoA <=> Cucurbitacin B + CoA (R12840, EC 2.3.1.-)
- Cucurbitacin I + Acetyl-CoA <=> Cucurbitacin E + CoA (R12841, EC 2.3.1.-)
- Deacetylcucurbitacin C + Acetyl-CoA <=> Cucurbitacin C + CoA (R12845, EC 2.3.1.-)
- 1-Methylpyrrolinium + 2 Malonyl-CoA + H2O <=> 4-(1-Methyl-2-pyrrolidinyl)-3-oxobutanoate + 2 CoA + 2 CO2 + H+ (R12915, EC 2.3.1.74)
- Acetyl-CoA + 6-Diazo-5-oxo-L-norleucine <=> CoA + N-Acetyl-6-diazo-5-oxo-L-norleucine (R12932, EC 2.3.1.307)
- ATP + Indole-3-acetate + CoA <=> AMP + Diphosphate + S-2-(Indol-3-yl)acetyl-CoA (R12968, EC 6.2.1.75)
- Acetyl-CoA + N-Terminal-L-methionyl-[tubulin] <=> N-Terminal-Nalpha-acetyl-L-methionyl-[tubulin] + CoA (R12978, EC 2.3.1.308)
- Sulfoacetate + CoA + ATP <=> Sulfoacetyl-CoA + AMP + Diphosphate (R13030, EC 6.2.1.-)
- D-Glutamate + Acetyl-CoA <=> N-Acetyl-D-glutamate + CoA (R13096, EC 2.3.1.-)
- (R)-Acetoin + CoA + NAD+ <=> Acetaldehyde + Acetyl-CoA + NADH + H+ (R13177, EC 2.3.1.190)
- ATP + 2 NADPH + 2 CO2 + CoA + NADH + 2 Reduced ferredoxin + 5 H+ <=> ADP + 2 NADP+ + Acetyl-CoA + Orthophosphate + NAD+ + 2 Oxidized ferredoxin + 2 H2O (R13208)
- 3 ATP + 2 NADPH + 2 CO2 + CoA + 2 Reduced ferredoxin + Hydroquinone + H2O + 4 H+ <=> ADP + 2 AMP + 2 NADP+ + Acetyl-CoA + 3 Orthophosphate + Diphosphate + 2 Oxidized ferredoxin + Quinone (R13210)
- 4 ATP + 5 NADPH + 2 HCO3- + CoA + NAD+ + 4 H+ <=> 2 ADP + 2 AMP + 5 NADP+ + Acetyl-CoA + 2 Orthophosphate + 2 Diphosphate + NADH + H2O (R13211)
- Acetyl-CoA + n Malonyl-CoA + n NADPH + n NADH + 2n H+ <=> Very-long-chain acyl-CoA + n CoA + n CO2 + n NADP+ + n NAD+ + n H2O (R13255, EC 2.3.1.-)
- Long-chain acyl-CoA + Malonyl-[acyl-carrier protein] <=> Long-chain 3-oxoacyl-[acyl-carrier protein] + CoA + CO2 (R13257, EC 2.3.1.301)
- Meromycoloyl-[acp] + Very-long-chain alpha-carboxyacyl-CoA + alpha,alpha-Trehalose <=> Trehalose mycolic-beta-ketoester + CoA + CO2 + Acyl-carrier protein (R13275)
- Acyl-CoA + Phytol <=> Fatty acid phytyl ester + CoA (R13298, EC 2.3.1.314)
- Acetyl-CoA + N-Hydroxyputrescine <=> N1-Acetyl-N1-hydroxyputrescine + CoA (R13301, EC 2.3.1.316)
- Betaine-CoA + H2O <=> Betaine + CoA (R13307, EC 3.1.2.33)
- Wieland-Gumlich aldehyde + Malonyl-CoA <=> Prestrychnine + CoA (R13334, EC 2.3.1.325)
- Wieland-Gumlich aldehyde + Acetyl-CoA <=> Diaboline + CoA (R13335, EC 2.3.1.326)
- Stemmadenine + Acetyl-CoA <=> Stemmadenine acetate + CoA (R13343, EC 2.3.1.323)
- Acetyl-CoA + Rhazimol <=> CoA + Akuammiline (R13362, EC 2.3.1.322)
- C22964 + Stearoyl-CoA <=> C22965 + CoA (R13396, EC 2.3.1.-)
- C22967 + Cerotoyl-CoA <=> C22968 + CoA (R13397)
- Acetyl-CoA + CMP-N-acetylneuraminate <=> CoA + CMP-N-acetyl-9-O-acetyl-beta-neuraminate (R13416, EC 2.3.1.45)
- S,S-Dimethyl-beta-propiothetin + ATP + CoA <=> Dimethyl sulfide + Propenoyl-CoA + ADP + Orthophosphate (R13453)
- Long-chain acyl-CoA + Long-chain alcohol <=> CoA + Wax ester (R13459, EC 2.3.1.75)
- (25R)-3-Oxocholest-4-en-26-oate + ATP + CoA <=> (25R)-3-Oxocholest-4-en-26-oyl-CoA + AMP + Diphosphate (R13461, EC 6.2.1.42)
- 3,24-Dioxocholest-4-en-26-oyl-CoA + CoA <=> 3-Oxochol-4-en-24-oyl-CoA + Propanoyl-CoA (R13467, EC 2.3.1.16)
- 3,22-Dioxochol-4-en-24-oyl-CoA + CoA <=> 3-Oxopregnene-20-carboxyl-CoA + Acetyl-CoA (R13471, EC 2.3.1.16)
- 3-[(3aS,4S,5R,7aS)-5-Hydroxy-7a-methyl-1-oxooctahydro-1H-inden-4-yl]-3-oxopropanoyl-CoA + CoA <=> (3aS,4S,5R,7aS)-5-Hydroxy-7a-methyl-1-oxooctahydro-1H-indene-4-carboxyl-CoA + Acetyl-CoA (R13479, EC 2.3.1.16)
- 9-Carboxy-6-methyl-3,7-dioxononanoyl-CoA + CoA <=> 7-Carboxy-4-methyl-5-oxoheptanoyl-CoA + Acetyl-CoA (R13483, EC 2.3.1.16)
- 7-Carboxy-4-methyl-3,5-dioxoheptanoyl-CoA + CoA <=> 5-Carboxy-2-methyl-3-oxopentanoyl-CoA + Acetyl-CoA (R13487)
- ATP + L-beta-Phenylalanine + CoA <=> AMP + Diphosphate + beta-Phenylalanoyl-CoA (R13496, EC 6.2.1.78)
- [(3R)-beta-Phenylalanyl]adenylate + CoA <=> AMP + beta-Phenylalanoyl-CoA (R13498, EC 6.2.1.78)
- Acetyl-CoA + L-Phenylglycine <=> (2S)-2-Acetylamino-2-phenylacetic acid + CoA (R13515, EC 2.3.1.331)
- 2 Malonyl-CoA + H2O <=> 3-Oxoglutarate + 2 CoA + CO2 (R13516, EC 2.3.1.333)
- Long-chain acyl-CoA + 2 NADH + 2 H+ <=> Long-chain alcohol + 2 NAD+ + CoA (R13539, EC 1.2.1.108)
- 8-Dehydroxythienamycin + Acetyl-CoA <=> PS-5 + CoA (R13548, EC 2.3.1.-)
- 3-Dehydrosphinganine + Acyl-CoA <=> Oxidized ceramide + CoA (R13552, EC 2.3.1.-)
- Sulfoacetaldehyde + NAD+ + CoA <=> Sulfoacetyl-CoA + NADH + H+ (R13565)
- Sulfoacetyl-CoA + ADP + Orthophosphate <=> Sulfoacetate + ATP + CoA (R13566, EC 6.2.1.-)
- 3-Sulfopropionyl-CoA + ADP + Orthophosphate <=> 3-Sulfopropionate + ATP + CoA (R13572, EC 6.2.1.-)
- 3-Oxopropane-1-sulfonate + CoA + NAD+ <=> 3-Sulfopropionyl-CoA + NADH + H+ (R13573, EC 1.2.1.-)

Pathways:
- Fatty acid degradation (map00071)
- Carbapenem biosynthesis (map00332)
- Pantothenate and CoA biosynthesis (map00770)
- Metabolic pathways (map01100)
- Biosynthesis of secondary metabolites (map01110)
- Biosynthesis of cofactors (map01240)
- Ferroptosis (map04216)
- Thermogenesis (map04714)
- Cholinergic synapse (map04725)
- Fat digestion and absorption (map04975)
- Vitamin digestion and absorption (map04977)

Modules:
- Coenzyme A biosynthesis, pantothenate => CoA (M00120)
- Coenzyme A biosynthesis, archaea, 2-oxoisovalerate => 4-phosphopantoate => CoA (M00914)

Networks:
- Ferroptosis (nt06525)

Classification:
- Compounds with biological roles > Vitamins and cofactors > Cofactors > Coenzymes

Cross-references:
- CAS: 85-61-0
- PubChem: 3312
- ChEBI: 15346
- KNApSAcK: C00007258
- PDB-CCD: COA[PDBj]
- J-GLOBAL: J192.630F
